# L-Iduronic acid
KEGG compound C06472

[Properties]
- Formula: C6H10O7
- Exact mass: 194.0427
- Mol weight: 194.14

[Reactions]
- G13035 + H2O <=> G13036 + L-Iduronic acid (R07813, EC 3.2.1.76)
- G13042 + H2O <=> G12336 + L-Iduronic acid (R07822, EC 3.2.1.76)

[Classification]
- Compounds with biological roles > Carbohydrates > Monosaccharides > Sugar acids

[Cross-references]
- CAS: 2073-35-0
- PubChem: 8704
- ChEBI: 47903
- PDB-CCD: IDR[PDBj]
- J-GLOBAL: J1.047.082J
